iAF987: Nucleotide Metabolism
Organism: Geobacter metallireducens GS-15
84 reactions and 88 genes.

1. Adenylate kinase, EC 2.7.4.3
   AMP + ATP ⇌ 2 ADP  (cytosol)
   Genes: adk
   Rhea 12975, 12973; KEGG R00127; MetaNetX MNXR95450

2. Adentylate kinase (GTP), EC 2.7.4.10, 2.7.4.4
   AMP + GTP ⇌ ADP + GDP  (cytosol)
   Genes: adk
   Rhea 29865, 29863; MetaNetX MNXR95452

3. Adentylate kinase (ITP)
   AMP + ITP ⇌ ADP + IDP  (cytosol)
   Genes: adk
   Rhea 29868, 29870; MetaNetX MNXR95453

4. Adenosine kinase, EC 2.7.1.74, 2.7.1.20
   Adenosine + ATP → ADP + AMP + H+  (cytosol)
   Genes: Gmet_2683
   Rhea 20827, 20824; KEGG R00185; MetaNetX MNXR95456

5. ADPribose diphosphatase, EC 3.6.1.13
   ADPribose + H2O → AMP + 2 H+ + Alpha-D-Ribose 5-phosphate  (cytosol)
   Genes: nudF or Gmet_1790 or Gmet_1170 or Gmet_0988
   MetaNetX MNXR95480

6. Carbamoyl-phosphate synthase (glutamine-hydrolysing), EC 6.3.5.5
   2 ATP + L-Glutamine + H2O + Bicarbonate → 2 ADP + Carbamoyl phosphate + L-Glutamate + 2 H+ + Phosphate  (cytosol)
   Genes: (carA and carB-1) or (carB-2 and carA)
   Rhea 18635, 18633; KEGG R00575; MetaNetX MNXR96485

7. Aspartate carbamoyltransferase, EC 2.1.3.2
   L-Aspartate + Carbamoyl phosphate → N-Carbamoyl-L-aspartate + H+ + Phosphate  (cytosol)
   Genes: pyrB
   Rhea 20015, 20014; KEGG R01397; MetaNetX MNXR96080

8. Dihydroorotase, EC 3.5.2.3
   (S)-Dihydroorotate + H2O ⇌ N-Carbamoyl-L-aspartate + H+  (cytosol)
   Genes: pyrC
   Rhea 24296, 24298; KEGG R01993; MetaNetX MNXR97428

9. CMP deaminase, EC 3.5.4.12
   CMP + H2O + H+ → Ammonium + UMP  (cytosol)
   Genes: Gmet_1622 or Gmet_0239
   MetaNetX MNXR96803

10. UMP kinase, EC 2.7.4.4, 2.7.4.22, 2.7.4.14
   ATP + UMP → ADP + UDP  (cytosol)
   Genes: pyrH
   Rhea 24400, 24402; KEGG R00158; MetaNetX MNXR105118

11. Cytosine deaminase, EC 3.5.4.1
   Cytosine + H2O + H+ → Ammonium + Uracil  (cytosol)
   Genes: tadA
   Rhea 20605, 20606; KEGG R00974; MetaNetX MNXR96927

12. Uracil phosphoribosyltransferase, EC 2.4.2.9
   5-Phospho-alpha-D-ribose 1-diphosphate + Uracil → Diphosphate + UMP  (cytosol)
   Genes: pyrR
   Rhea 13018, 13019; KEGG R00966; MetaNetX MNXR105142

13. Cytidylate kinase (CMP), EC 2.7.4.25, 2.7.4.14
   ATP + CMP ⇌ ADP + CDP  (cytosol)
   Genes: cmk
   Rhea 11603, 11601; KEGG R00512; MetaNetX MNXR97047

14. Nucleoside-diphosphate kinase (ATP:CDP), EC 2.7.4.6
   ATP + CDP ⇌ ADP + CTP  (cytosol)
   Genes: ndk
   Rhea 25240, 25239; KEGG R00570; MetaNetX MNXR101936

15. Nucleoside triphosphate pyrophosphorylase (ctp), EC 3.6.1.8, 3.6.1.9, 3.6.1.65
   CTP + H2O → CMP + H+ + Diphosphate  (cytosol)
   Genes: mazG
   Rhea 27765, 27763; KEGG R00515; MetaNetX MNXR102053

16. Ribonucleoside-diphosphate reductase (CDP), EC 1.17.4.1
   CDP + Reduced thioredoxin → DCDP + H2O + Oxidized thioredoxin  (cytosol)
   Genes: nrdJ
   KEGG R02024; MetaNetX MNXR104064

17. Cytidylate kinase (dCMP), EC 2.7.4.13, 2.7.4.14, 2.7.4.25
   ATP + DCMP ⇌ ADP + DCDP  (cytosol)
   Genes: cmk
   Rhea 25096, 25094; KEGG R01665; MetaNetX MNXR97053

18. Nucleoside-diphosphate kinase (ATP:dCDP), EC 2.7.4.6
   ATP + DCDP ⇌ ADP + DCTP  (cytosol)
   Genes: ndk
   Rhea 27678, 27681; KEGG R02326; MetaNetX MNXR101939

19. Nucleoside triphosphate pyrophosphorylase (dctp), EC 3.6.1.9, 3.6.1.12, 3.6.1.65
   DCTP + H2O → DCMP + H+ + Diphosphate  (cytosol)
   Genes: mazG
   Rhea 22637, 22636; KEGG R01668; MetaNetX MNXR97203

20. DCMP deaminase, EC 3.5.4.12
   DCMP + H2O + H+ → DUMP + Ammonium  (cytosol)
   Genes: Gmet_1622 or Gmet_0239
   Rhea 22925, 22927; KEGG R01663; MetaNetX MNXR97185

21. Thymidylate synthase, EC 2.1.1.45
   DUMP + 5,10-Methylenetetrahydrofolate → 7,8-Dihydrofolate + DTMP  (cytosol)
   Genes: thyX
   Rhea 12106, 12104; KEGG R02101; MetaNetX MNXR104889

22. DTMP kinase, EC 2.7.4.13, 2.7.4.12, 2.7.4.9
   ATP + DTMP ⇌ ADP + DTDP  (cytosol)
   Genes: tmk-1 or tmk-2
   Rhea 13520, 13518; KEGG R02094; MetaNetX MNXR97804

23. Nucleoside-diphosphate kinase (ATP:dTDP), EC 2.7.4.6
   ATP + DTDP ⇌ ADP + DTTP  (cytosol)
   Genes: ndk
   Rhea 27682, 27684; KEGG R02093; MetaNetX MNXR101937

24. Nucleoside triphosphate pyrophosphorylase (dttp), EC 3.6.1.19, 3.6.1.9
   DTTP + H2O → DTMP + H+ + Diphosphate  (cytosol)
   Genes: mazG
   Rhea 28537, 28534; KEGG R11323; MetaNetX MNXR97809

25. Diadenylate cyclase
   2 ATP → Cyclic diadenosine monophosphate + 2 Diphosphate  (cytosol)
   Genes: Gmet_1168 or Gmet_1888
   MetaNetX MNXR97078

26. Dihydroorotic acid (menaquinone-8)
   (S)-Dihydroorotate + Menaquinone 8 → Menaquinol 8 + Orotate  (cytosol)
   Genes: pyrD and pyrK
   Rhea 29200, 29201; MetaNetX MNXR97421

27. Orotate phosphoribosyltransferase, EC 2.4.2.10
   Orotidine 5'-phosphate + Diphosphate ⇌ Orotate + 5-Phospho-alpha-D-ribose 1-diphosphate  (cytosol)
   Genes: pyrE
   Rhea 10381, 10383; KEGG R01870; MetaNetX MNXR102231

28. Adenine phosphoribosyltransferase, EC 2.4.2.8, 2.4.2.7
   Adenine + 5-Phospho-alpha-D-ribose 1-diphosphate → AMP + Diphosphate  (cytosol)
   Genes: apt
   Rhea 16610, 16612; KEGG R00190; MetaNetX MNXR95482

29. Glutamine phosphoribosyldiphosphate amidotransferase, EC 2.4.2.14
   L-Glutamine + H2O + 5-Phospho-alpha-D-ribose 1-diphosphate → L-Glutamate + Diphosphate + 5-Phospho-beta-D-ribosylamine  (cytosol)
   Genes: purF
   Rhea 14905, 14908; KEGG R01072; MetaNetX MNXR100287

30. Phosphoribosylglycinamide synthase, EC 6.3.4.13
   ATP + Glycine + 5-Phospho-beta-D-ribosylamine → ADP + N1-(5-Phospho-D-ribosyl)glycinamide + H+ + Phosphate  (cytosol)
   Genes: purD
   KEGG R04144; MetaNetX MNXR103139

31. Phosphoribosylglycinamide formyltransferase, EC 2.1.2.2
   10-Formyltetrahydrofolate + N1-(5-Phospho-D-ribosyl)glycinamide ⇌ N2-Formyl-N1-(5-phospho-D-ribosyl)glycinamide + H+ + 5,6,7,8-Tetrahydrofolate  (cytosol)
   Genes: purN
   Rhea 15053, 15054; KEGG R04325; MetaNetX MNXR99623

32. Phosphoribosylformylglycinamidine synthase, EC 6.3.5.3
   ATP + N2-Formyl-N1-(5-phospho-D-ribosyl)glycinamide + L-Glutamine + H2O → ADP + 2-(Formamido)-N1-(5-phospho-D-ribosyl)acetamidine + L-Glutamate + H+ + Phosphate  (cytosol)
   Genes: purQ and purSL
   Rhea 17132, 17129; MetaNetX MNXR138721

33. Phosphoribosylaminoimidazole synthase, EC 6.3.3.1
   ATP + 2-(Formamido)-N1-(5-phospho-D-ribosyl)acetamidine → ADP + 5-amino-1-(5-phospho-D-ribosyl)imidazole + 2 H+ + Phosphate  (cytosol)
   Genes: purM
   Rhea 23033, 23032; MetaNetX MNXR138720

34. Phosphoribosylaminoimidazole carboxylase, EC 4.1.1.21
   5-amino-1-(5-phospho-D-ribosyl)imidazole + CO2 ⇌ 5-amino-1-(5-phospho-D-ribosyl)imidazole-4-carboxylate + H+  (cytosol)
   Genes: purE
   Rhea 10794, 10795; MetaNetX MNXR95646

35. Phosphoribosylaminoimidazolesuccinocarboxamide synthase, EC 6.3.2.6
   5-amino-1-(5-phospho-D-ribosyl)imidazole-4-carboxylate + L-Aspartate + ATP ⇌ (S)-2-[5-Amino-1-(5-phospho-D-ribosyl)imidazole-4-carboxamido]succinate + ADP + H+ + Phosphate  (cytosol)
   Genes: purC
   Rhea 22631, 22628; KEGG R04591; MetaNetX MNXR108987

36. Adenylosuccinate lyase, EC 4.3.2.2
   (S)-2-[5-Amino-1-(5-phospho-D-ribosyl)imidazole-4-carboxamido]succinate → 5-Amino-1-(5-Phospho-D-ribosyl)imidazole-4-carboxamide + Fumarate  (cytosol)
   Genes: purB
   Rhea 23920, 23923; KEGG R04559; MetaNetX MNXR108966

37. Phosphoribosylaminoimidazolecarboxamide formyltransferase, EC 2.1.2.3
   10-Formyltetrahydrofolate + 5-Amino-1-(5-Phospho-D-ribosyl)imidazole-4-carboxamide ⇌ 5-Formamido-1-(5-phospho-D-ribosyl)imidazole-4-carboxamide + 5,6,7,8-Tetrahydrofolate  (cytosol)
   Genes: purH
   Rhea 22192, 22193; KEGG R04560; MetaNetX MNXR95639

38. IMP cyclohydrolase, EC 2.1.2.3, 3.5.4.10
   H2O + IMP ⇌ 5-Formamido-1-(5-phospho-D-ribosyl)imidazole-4-carboxamide  (cytosol)
   Genes: purH
   Rhea 18446, 18445; KEGG R01127; MetaNetX MNXR100783

39. GAR transformylase-T, EC 2.1.2.-
   ATP + Formate + N1-(5-Phospho-D-ribosyl)glycinamide → ADP + N2-Formyl-N1-(5-phospho-D-ribosyl)glycinamide + H+ + Phosphate  (cytosol)
   Genes: purT
   Rhea 24830, 24832; KEGG R06974; MetaNetX MNXR100042

40. Guanine phosphoribosyltransferase, EC 2.4.2.8, 2.4.2.7, 2.4.2.22
   Guanine + 5-Phospho-alpha-D-ribose 1-diphosphate ⇌ GMP + Diphosphate  (cytosol)
   Genes: Gmet_2716
   Rhea 25427, 25426; KEGG R01229; MetaNetX MNXR100409

41. Guanylate kinase (GMP:ATP), EC 2.7.4.8
   ATP + GMP ⇌ ADP + GDP  (cytosol)
   Genes: gmk
   Rhea 20783, 20782; KEGG R00332; MetaNetX MNXR100144

42. Hypoxanthine phosphoribosyltransferase (Hypoxanthine), EC 2.4.2.8
   Hypoxanthine + 5-Phospho-alpha-D-ribose 1-diphosphate → IMP + Diphosphate  (cytosol)
   Genes: Gmet_2716
   Rhea 17976, 17974; KEGG R01132; MetaNetX MNXR100752

43. Adenylosuccinate synthase, EC 6.3.4.4
   L-Aspartate + GTP + IMP → N6-(1,2-Dicarboxyethyl)-AMP + GDP + 2 H+ + Phosphate  (cytosol)
   Genes: purA
   Rhea 15755, 15756; KEGG R01135; MetaNetX MNXR95495

44. Adenylsuccinate lyase, EC 4.3.2.2
   N6-(1,2-Dicarboxyethyl)-AMP → AMP + Fumarate  (cytosol)
   Genes: purB
   Rhea 16854, 16853; KEGG R01083; MetaNetX MNXR95493

45. IMP dehydrogenase, EC 1.1.1.205
   H2O + IMP + Nicotinamide adenine dinucleotide → H+ + Nicotinamide adenine dinucleotide - reduced + Xanthosine 5'-phosphate  (cytosol)
   Genes: guaB
   Rhea 11711, 11710; KEGG R01130; MetaNetX MNXR100830

46. GMP synthase, EC 6.3.5.2
   ATP + L-Glutamine + H2O + Xanthosine 5'-phosphate → AMP + L-Glutamate + GMP + 2 H+ + Diphosphate  (cytosol)
   Genes: guaA
   Rhea 11680, 11682; KEGG R01231; MetaNetX MNXR100384

47. Diguanylate cyclase
   2 GTP → Cyclic diguanosine monophosphate + 2 Diphosphate  (cytosol)
   Genes: Gmet_0043 or Gmet_0049 or Gmet_0069 or Gmet_0773 or Gmet_0840 or Gmet_1298 or Gmet_1706 or Gmet_1914 or Gmet_1917 or Gmet_2425 or Gmet_2721 or Gmet_2982 or Gmet_0700 or Gmet_0782 or Gmet_0957 or Gmet_0987 or Gmet_2629 or Gmet_3085
   MetaNetX MNXR97353

48. 3,5-cyclic-nucleotide phosphodiesterase
   Cyclic diguanosine monophosphate + H2O → 5-Phosphoguanylyl(3->5)guanosine + H+  (cytosol)
   Genes: Gmet_0700 or Gmet_0782 or Gmet_0957 or Gmet_0987 or Gmet_2417 or Gmet_2629 or Gmet_3085 or Gmet_0849 or Gmet_1365 or Gmet_1919 or Gmet_1991 or Gmet_2559 or Gmet_2714 or Gmet_2999 or Gmet_3275 or Gmet_3476 or Gmet_0018 or Gmet_1560 or Gmet_2817
   MetaNetX MNXR96524

49. Linear diguanylate phosphodiesterase
   5-Phosphoguanylyl(3->5)guanosine + H2O → 2 GMP + H+  (cytosol)
   MetaNetX MNXR101036

50. GDP diphosphokinase, EC 2.7.6.5
   ATP + GDP → AMP + H+ + Guanosine 3',5'-bis(diphosphate)  (cytosol)
   Genes: relA
   Rhea 28098, 28101; MetaNetX MNXR100088

51. Guanosine-3',5'-bis(diphosphate) 3'-diphosphatase, EC 3.1.7.2
   H2O + Guanosine 3',5'-bis(diphosphate) → GDP + Diphosphate  (cytosol)
   Genes: mazG
   Rhea 14254, 14255; KEGG R00336; MetaNetX MNXR103109

52. GTP diphosphokinase, EC 2.7.6.5
   ATP + GTP → AMP + Guanosine 3'-diphosphate 5'-triphosphate + H+  (cytosol)
   Genes: relA
   Rhea 22091, 22089; KEGG R00429; MetaNetX MNXR100457

53. Guanosine 3'-diphosphate 5'-triphosphate 3'-diphosphatase, EC 3.1.7.2
   Guanosine 3'-diphosphate 5'-triphosphate + H2O → GTP + Diphosphate  (cytosol)
   Genes: mazG
   Rhea 33058, 33057; MetaNetX MNXR100094

54. 5-Methylcytosine aminohydrolase, EC 3.5.4.1
   5-Methylcytosine + H2O + H+ → Ammonium + Thymine  (cytosol)
   Genes: tadA
   Rhea 30759, 30762; KEGG R01411; MetaNetX MNXR101425

55. 5  methylthioadenosine phosphorylase, EC 2.4.2.28
   5-Methylthioadenosine + Phosphate → 5-Methylthio-5-deoxy-D-ribose 1-phosphate + Adenine  (cytosol)
   Genes: mtaP
   Rhea 11853, 11855; KEGG R01402; MetaNetX MNXR101745

56. 5-methylthioribose-1-phosphate isomerase, EC 5.3.1.23
   5-Methylthio-5-deoxy-D-ribose 1-phosphate → 5-Methylthio-5-deoxy-D-ribulose 1-phosphate  (cytosol)
   Genes: mtnA
   Rhea 19991, 19992; KEGG R04420; MetaNetX MNXR101759

57. Adenine deaminase, EC 3.5.4.2
   Adenine + H2O + H+ → Hypoxanthine + Ammonium  (cytosol)
   Genes: Gmet_2201
   Rhea 23690, 23689; KEGG R01244; MetaNetX MNXR95443

58. Purine-nucleoside phosphorylase (Adenosine), EC 2.4.2.1
   Adenosine + Phosphate ⇌ Adenine + Alpha-D-Ribose 1-phosphate  (cytosol)
   Genes: Gmet_1274
   Rhea 27644, 27645; KEGG R01561; MetaNetX MNXR103343

59. Nicotinamide adenine dinucleotide phosphate cyclase
   Nicotinamide adenine dinucleotide phosphate → 3',5'-cyclic adenosine monophosphate-2'-phosphate + NMN  (cytosol)
   Genes: Gmet_0945 or Gmet_1989
   MetaNetX MNXR101889

60. 3',5'-cyclic adenylate-2'-phosphate 2'-phosphatase
   3',5'-cyclic adenosine monophosphate-2'-phosphate + H2O → CAMP + H+ + Phosphate  (cytosol)
   MetaNetX MNXR96447

61. 3',5'-cyclic-nucleotide phosphodiesterase, EC 3.1.4.53, 3.1.4.17
   CAMP + H2O → AMP + H+  (cytosol)
   Rhea 25278, 25280; KEGG R00191; MetaNetX MNXR95886

62. Nucleoside triphosphate pyrophosphorylase (ditp), EC 3.6.1.66, 3.6.1.-
   DITP(4-) + H2O → DIMP C10H12N4O7P + H+ + Diphosphate  (cytosol)
   Genes: rdgB
   Rhea 28343, 28342; KEGG R03531; MetaNetX MNXR102050

63. Nucleoside triphosphate pyrophosphorylase (xtp), EC 3.6.1.66, 3.6.1.-
   H2O + XTP → H+ + Diphosphate + Xanthosine 5'-phosphate  (cytosol)
   Genes: rdgB
   Rhea 28613, 28610; KEGG R02720; MetaNetX MNXR102051

64. Nucleoside-diphosphate kinase (ATP:GDP), EC 2.7.4.6
   ATP + GDP ⇌ ADP + GTP  (cytosol)
   Genes: ndk
   Rhea 27689, 27686; KEGG R00330; MetaNetX MNXR96119

65. Nucleoside triphosphate pyrophosphorylase (gtp), EC 3.6.1.8, 3.6.1.-, 3.6.1.9
   GTP + H2O → GMP + H+ + Diphosphate  (cytosol)
   Genes: mazG
   Rhea 29391, 29392; KEGG R00426; MetaNetX MNXR102052

66. Nucleoside-diphosphate kinase (ATP:UDP), EC 2.7.4.6
   ATP + UDP ⇌ ADP + UTP  (cytosol)
   Genes: ndk
   Rhea 25101, 25098; KEGG R00156; MetaNetX MNXR101935

67. CTP synthase  NH3, EC 6.3.4.2
   ATP + Ammonium + UTP → ADP + CTP + 2 H+ + Phosphate  (cytosol)
   Genes: pyrG
   Rhea 16597, 16599; KEGG R00571; MetaNetX MNXR96944

68. CTP synthase (glutamine), EC 6.3.4.2
   ATP + L-Glutamine + H2O + UTP → ADP + CTP + L-Glutamate + 2 H+ + Phosphate  (cytosol)
   Genes: pyrG
   Rhea 26427, 26429; KEGG R00573; MetaNetX MNXR96945

69. Nucleoside triphosphate pyrophosphorylase (utp), EC 3.6.1.8, 3.6.1.9
   H2O + UTP → H+ + Diphosphate + UMP  (cytosol)
   Genes: mazG
   Rhea 29397, 29398; KEGG R00662; MetaNetX MNXR102055

70. Nucleoside triphosphate pyrophosphorylase (atp), EC 3.6.1.8, 3.6.1.9
   ATP + H2O → AMP + H+ + Diphosphate  (cytosol)
   Genes: mazG
   Rhea 14248, 14247; KEGG R00087; MetaNetX MNXR102054

71. Orotidine-5'-phosphate decarboxylase, EC 4.1.1.23
   H+ + Orotidine 5'-phosphate → CO2 + UMP  (cytosol)
   Genes: pyrF
   Rhea 11597, 11599; KEGG R00965; MetaNetX MNXR102190

72. Ribonucleoside-diphosphate reductase (ADP), EC 1.17.4.1
   ADP + Reduced thioredoxin → DADP + H2O + Oxidized thioredoxin  (cytosol)
   Genes: nrdJ
   KEGG R02017; MetaNetX MNXR104060

73. Deoxyadenylate kinase, EC 2.7.4.11, 2.7.4.13, 2.7.4.3
   ATP + DAMP ⇌ ADP + DADP  (cytosol)
   Genes: adk
   Rhea 23100, 23103; KEGG R01547; MetaNetX MNXR96117

74. Nucleoside-diphosphate kinase (ATP:dADP), EC 2.7.4.6
   ATP + DADP ⇌ ADP + DATP  (cytosol)
   Genes: ndk
   Rhea 27675, 27674; KEGG R01137; MetaNetX MNXR101940

75. Nucleoside triphosphate pyrophosphorylase (datp), EC 3.6.1.19, 3.6.1.9
   DATP + H2O → DAMP + H+ + Diphosphate  (cytosol)
   Genes: mazG
   Rhea 28336, 28337; MetaNetX MNXR97173

76. Ribonucleoside-diphosphate reductase (GDP), EC 1.17.4.1
   GDP + Reduced thioredoxin → DGDP + H2O + Oxidized thioredoxin  (cytosol)
   Genes: nrdJ
   KEGG R02019; MetaNetX MNXR104062

77. Deoxyguanylate kinase (dGMP:ATP), EC 2.7.4.13, 2.7.4.12, 2.7.4.8
   ATP + DGMP ⇌ ADP + DGDP  (cytosol)
   Genes: gmk
   Rhea 12697, 12699; KEGG R02090; MetaNetX MNXR97320

78. Nucleoside-diphosphate kinase (ATP:dGDP), EC 2.7.4.6
   ATP + DGDP ⇌ ADP + DGTP  (cytosol)
   Genes: ndk
   Rhea 27692, 27690; KEGG R01857; MetaNetX MNXR96118

79. Nucleoside triphosphate pyrophosphorylase (dgtp), EC 3.6.1.-, 3.6.1.19, 3.6.1.9
   DGTP + H2O → DGMP + H+ + Diphosphate  (cytosol)
   Genes: mazG
   Rhea 28364, 28363; KEGG R01855; MetaNetX MNXR102049

80. Nucleoside triphosphate tripolyhydrolase, EC 3.1.5.1
   DGTP + H2O → Deoxyguanosine + Inorganic triphosphate  (cytosol)
   Genes: Gmet_1762
   Rhea 15196, 15195; KEGG R01856; MetaNetX MNXR102057

81. Adenylate kinase (Inorganic triphosphate), EC 2.7.4.3
   AMP + Inorganic triphosphate ⇌ ADP + Diphosphate  (cytosol)
   Genes: adk
   MetaNetX MNXR95451

82. Ribonucleoside-diphosphate reductase (UDP), EC 1.17.4.1
   Reduced thioredoxin + UDP → DUDP + H2O + Oxidized thioredoxin  (cytosol)
   Genes: nrdJ
   KEGG R02018; MetaNetX MNXR104066

83. Nucleoside-diphosphate kinase (ATP:dUDP), EC 2.7.4.6
   ATP + DUDP ⇌ ADP + DUTP  (cytosol)
   Genes: ndk
   Rhea 28584, 28583; KEGG R02331; MetaNetX MNXR101938

84. DUTP diphosphatase, EC 3.6.1.-, 3.6.1.23, 3.6.1.9
   DUTP + H2O → DUMP + H+ + Diphosphate  (cytosol)
   Genes: dut
   Rhea 10251, 10249; KEGG R02100; MetaNetX MNXR97822